A lipid-related gene of Macaca mulatta (LIPID MAPS Proteome Database).

Reactome pathways: IRE1alpha activates chaperones; Metabolism of proteins; Unfolded Protein Response (UPR); XBP1(S) activates chaperone genes
GO function: phosphatidylinositol-3,5-bisphosphate binding (IEA); phosphatidylinositol-3-phosphate binding (IEA)
GO process: autophagy (IEA); vesicle targeting, trans-Golgi to endosome (IEA)
GO component: autophagic vacuole membrane (IEA); endosome membrane (IEA); pre-autophagosomal structure membrane (IEA); trans-Golgi network (IEA)
Domains: WD40-repeat-containing domain; WD40/YVTN repeat-like-containing domain; WD40_repeat

Name of this entry: Wipi1, WD repeat domain, phosphoinositide interacting 1 (Macaca mulatta).